Phosphatidylinositol 4-kinase STT4 (STT4, UniProt P37297)

Organism: Saccharomyces cerevisiae S288C
EC: 2.7.1.67

Reactions catalysed:
PI(18:0/20:4(5Z,8Z,11Z,14Z)) + Phosphate => PIP(18:0/20:4(5Z,8Z,11Z,14Z))

Function:
Acts on phosphatidylinositol (PI) in the first committed step in the production of the second messenger inositol 1,4,5,-trisphosphate. STT4 functions in PKC1 protein kinase pathway. - UniProt